Pathway: heme O biosynthesis
Organism: Thermobifida fusca (strain YX)

Class: Porphyrin-containing compound metabolism

Sub-pathway: heme O from protoheme
Step 1 of 1: Protoheme IX farnesyltransferase, gene ctaB (Tfu_2001), UniProt Q47ND5, EC 2.5.1.141
  heme b + (2E,6E)-farnesyl diphosphate + H2O = Fe(II)-heme o + diphosphate [RHEA:28070]
  Location: Cell membrane; Multi-pass membrane protein
  Evidence for the pathway: by sequence model
